# Enzymes (part 7 of 31)
KEGG BRITE hierarchy ko01000

[1. Oxidoreductases]
      K00489 CYP7A1; cholesterol 7alpha-monooxygenase [EC:1.14.14.23]
    1.14.14.24 vitamin D 25-hydroxylase
      K07419 CYP2R1; vitamin D 25-hydroxylase [EC:1.14.14.24]
    1.14.14.25 cholesterol 24-hydroxylase
      K07440 CYP46A1; cholesterol 24-hydroxylase [EC:1.14.14.25]
    1.14.14.26 24-hydroxycholesterol 7alpha-hydroxylase
      K07439 CYP39A1; 24-hydroxycholesterol 7alpha-hydroxylase [EC:1.14.14.26]
    1.14.14.27 resorcinol 4-hydroxylase (FADH2)
      K20942 graA; resorcinol 4-hydroxylase (FADH2) [EC:1.14.14.27]
    1.14.14.28 long-chain alkane monooxygenase
      K20938 ladA; long-chain alkane monooxygenase [EC:1.14.14.28]
    1.14.14.29 25/26-hydroxycholesterol 7alpha-hydroxylase
      K07430 CYP7B; 25/26-hydroxycholesterol 7alpha-hydroxylase [EC:1.14.14.29]
    1.14.14.30 isobutylamine N-monooxygenase
      K21281 vlmH; isobutylamine N-monooxygenase [EC:1.14.14.30]
    1.14.14.31 ipsdienol synthase
      K21069 CYP9T2_3; ipsdienol synthase [EC:1.14.14.31]
    1.14.14.32 17alpha-hydroxyprogesterone deacetylase
      K00512 CYP17A; steroid 17alpha-monooxygenase / 17alpha-hydroxyprogesterone deacetylase [EC:1.14.14.19 1.14.14.32]
    1.14.14.33 ethylenediaminetetraacetate monooxygenase
    1.14.14.34 methanesulfonate monooxygenase (FMNH2)
      K04091 ssuD, msuD; alkanesulfonate monooxygenase [EC:1.14.14.5 1.14.14.34]
    1.14.14.35 dimethylsulfone monooxygenase
      K17228 sfnG; dimethylsulfone monooxygenase [EC:1.14.14.35]
    1.14.14.36 tyrosine N-monooxygenase
      K13027 CYP79A1; tyrosine N-monooxygenase [EC:1.14.14.36]
      K20785 CYP79E1_2; tyrosine N-monooxygenase [EC:1.14.14.36]
    1.14.14.37 4-hydroxyphenylacetaldehyde oxime monooxygenase
      K13029 CYP71E1; 4-hydroxyphenylacetaldehyde oxime monooxygenase [EC:1.14.14.37]
    1.14.14.38 valine N-monooxygenase
      K13401 CYP79D1_2; valine N-monooxygenase [EC:1.14.14.38]
    1.14.14.39 isoleucine N-monooxygenase
      K14984 CYP79D3_4; isoleucine N-monooxygenase [EC:1.14.14.39]
    1.14.14.40 phenylalanine N-monooxygenase
      K12153 CYP79A2; phenylalanine N-monooxygenase [EC:1.14.14.40]
    1.14.14.41 (E)-2-methylbutanal oxime monooxygenase
      K16265 CYP71E7; (E)-2-methylbutanal oxime monooxygenase [EC:1.14.14.41]
    1.14.14.42 homomethionine N-monooxygenase
      K12154 CYP79F1; homomethionine N-monooxygenase [EC:1.14.14.42]
      K12155 CYP79F2; homomethionine N-monooxygenase [EC:1.14.14.42]
    1.14.14.43 (methylsulfanyl)alkanaldoxime N-monooxygenase
      K12156 CYP83A1; (methylthio)alkanaldoxime N-monooxygenase [EC:1.14.14.43]
    1.14.14.44 phenylacetaldehyde oxime monooxygenase
      K00495 CYP71AN24; phenylacetaldehyde oxime monooxygenase [EC:1.14.14.44]
    1.14.14.45 aromatic aldoxime N-monooxygenase
      K11818 CYP83B1; aromatic aldoxime N-monooxygenase [EC:1.14.14.45]
    1.14.14.46 pimeloyl-[acyl-carrier protein] synthase
      K16593 bioI, CYP107H; pimeloyl-[acyl-carrier protein] synthase [EC:1.14.14.46]
    1.14.14.47 nitric-oxide synthase (flavodoxin)
      K00491 nos; nitric-oxide synthase, bacterial [EC:1.14.14.47]
    1.14.14.48 jasmonoyl-L-amino acid 12-hydroxylase
      K20665 CYP94B; jasmonoyl-L-amino acid 12-hydroxylase [EC:1.14.14.48]
    1.14.14.49 12-hydroxyjasmonoyl-L-amino acid 12-hydroxylase
      K20624 CYP94C1; 12-hydroxyjasmonoyl-L-amino acid 12-hydroxylase / fatty acid hydroxylase [EC:1.14.14.49]
    1.14.14.50 tabersonine 3-oxygenase
      K22365 CYP71D1; tabersonine 3-oxygenase [EC:1.14.14.50]
    1.14.14.51 (S)-limonene 6-monooxygenase
      K07381 CYP71D18; (S)-limonene 6-monooxygenase [EC:1.14.14.51]
      K14732 K14732; limonene hydroxylase [EC:1.14.14.51 1.14.14.52 1.1.1.243 1.1.1.144]
      K17719 CYP2C9; cytochrome P450 family 2 subfamily C9 [EC:1.14.14.51 1.14.14.52 1.14.14.53 1.14.14.-]
      K17721 CYP2C19; cytochrome P450 family 2 subfamily C19 [EC:1.14.14.51 1.14.14.52 1.14.14.53 1.14.14.75 1.14.14.-]
    1.14.14.52 (S)-limonene 7-monooxygenase
      K07382 E1.14.14.52; (S)-limonene 7-monooxygenase [EC:1.14.14.52]
      K14732 K14732; limonene hydroxylase [EC:1.14.14.51 1.14.14.52 1.1.1.243 1.1.1.144]
      K17719 CYP2C9; cytochrome P450 family 2 subfamily C9 [EC:1.14.14.51 1.14.14.52 1.14.14.53 1.14.14.-]
      K17721 CYP2C19; cytochrome P450 family 2 subfamily C19 [EC:1.14.14.51 1.14.14.52 1.14.14.53 1.14.14.75 1.14.14.-]
    1.14.14.53 (R)-limonene 6-monooxygenase
      K17719 CYP2C9; cytochrome P450 family 2 subfamily C9 [EC:1.14.14.51 1.14.14.52 1.14.14.53 1.14.14.-]
      K17721 CYP2C19; cytochrome P450 family 2 subfamily C19 [EC:1.14.14.51 1.14.14.52 1.14.14.53 1.14.14.75 1.14.14.-]
    1.14.14.54 phenylacetate 2-hydroxylase
      K10437 PHAA, PHACA, CYP504A1; phenylacetate 2-hydroxylase [EC:1.14.14.54]
    1.14.14.55 quinine 3-monooxygenase
      K17689 CYP3A4; cytochrome P450 family 3 subfamily A4 [EC:1.14.13.32 1.14.14.55 1.14.14.56 1.14.14.57 1.14.14.73 1.14.14.-]
    1.14.14.56 1,8-cineole 2-exo-monooxygenase
      K17689 CYP3A4; cytochrome P450 family 3 subfamily A4 [EC:1.14.13.32 1.14.14.55 1.14.14.56 1.14.14.57 1.14.14.73 1.14.14.-]
    1.14.14.57 taurochenodeoxycholate 6alpha-hydroxylase
      K17689 CYP3A4; cytochrome P450 family 3 subfamily A4 [EC:1.14.13.32 1.14.14.55 1.14.14.56 1.14.14.57 1.14.14.73 1.14.14.-]
      K18228 CYP4A21; taurochenodeoxycholate 6alpha-hydroxylase [EC:1.14.14.57]
    1.14.14.58 trimethyltridecatetraene synthase
      K17961 CYP82G1; trimethyltridecatetraene/dimethylnonatriene synthase [EC:1.14.14.58 1.14.14.59]
      K22639 CYP92C5; trimethyltridecatetraene/dimethylnonatriene synthase [EC:1.14.14.58 1.14.14.59]
      K22640 CYP92C6; trimethyltridecatetraene synthase [EC:1.14.14.58]
    1.14.14.59 dimethylnonatriene synthase
      K17961 CYP82G1; trimethyltridecatetraene/dimethylnonatriene synthase [EC:1.14.14.58 1.14.14.59]
      K22639 CYP92C5; trimethyltridecatetraene/dimethylnonatriene synthase [EC:1.14.14.58 1.14.14.59]
    1.14.14.60 ferruginol monooxygenase
      K22635 CYP76AH3; ferruginol monooxygenase / sugiol synthase [EC:1.14.14.60 1.14.14.65]
      K22636 CYP76AH24; ferruginol synthase / ferruginol monooxygenase [EC:1.14.14.175 1.14.14.60]
    1.14.14.61 carnosic acid synthase
      K22638 CYP76AK6; carnosic acid synthase [EC:1.14.14.61]
    1.14.14.62 salviol synthase
      K22634 CYP71BE52; salviol synthase [EC:1.14.14.62]
    1.14.14.63 beta-amyrin 16beta-monooxygenase
      K22620 CYP716A141; beta-amyrin 16beta-monooxygenase [EC:1.14.14.63]
    1.14.14.64 beta-amyrin 6beta-monooxygenase
      K22621 CYP716E26; beta-amyrin 6beta-monooxygenase [EC:1.14.14.64]
    1.14.14.65 sugiol synthase
      K22635 CYP76AH3; ferruginol monooxygenase / sugiol synthase [EC:1.14.14.60 1.14.14.65]
    1.14.14.66 marmesin synthase
      K25522 CYP76F112; marmesin synthase [EC:1.14.14.66]
    1.14.14.67 11-hydroxysugiol 20-monooxygenase
      K22637 CYP76AK1; 11-hydroxysugiol 20-monooxygenase [EC:1.14.14.67]
    1.14.14.68 syn-pimaradiene 3-monooxygenase
      K21719 CYP701A8; ent-sandaracopimaradiene 3-hydroxylase / syn-pimaradiene 3-monooxygenase [EC:1.14.14.70 1.14.14.68]
    1.14.14.69 ent-cassadiene hydroxylase
      K21291 CYP71Z7; ent-cassadiene hydroxylase [EC:1.14.14.69]
    1.14.14.70 ent-sandaracopimaradiene 3-hydroxylase
      K21719 CYP701A8; ent-sandaracopimaradiene 3-hydroxylase / syn-pimaradiene 3-monooxygenase [EC:1.14.14.70 1.14.14.68]
    1.14.14.71 cucurbitadienol 11-hydroxylase
      K25060 CYP87D18_20; cucurbitadienol 11-hydroxylase / 11-oxocucurbitadienol 20-hydroxylase [EC:1.14.14.71 1.14.14.-]
    1.14.14.72 drimenol monooxygenase
      K22691 DOX1; drimenol monooxygenase [EC:1.14.14.72]
    1.14.14.73 albendazole monooxygenase (sulfoxide-forming)
      K07418 CYP2J; cytochrome P450 family 2 subfamily J [EC:1.14.14.1 1.14.14.73 1.14.14.74 1.14.14.75]
      K17689 CYP3A4; cytochrome P450 family 3 subfamily A4 [EC:1.14.13.32 1.14.14.55 1.14.14.56 1.14.14.57 1.14.14.73 1.14.14.-]
    1.14.14.74 albendazole monooxygenase (hydroxylating)
      K07418 CYP2J; cytochrome P450 family 2 subfamily J [EC:1.14.14.1 1.14.14.73 1.14.14.74 1.14.14.75]
    1.14.14.75 fenbendazole monooxygenase (4'-hydroxylating)
      K07418 CYP2J; cytochrome P450 family 2 subfamily J [EC:1.14.14.1 1.14.14.73 1.14.14.74 1.14.14.75]
      K17721 CYP2C19; cytochrome P450 family 2 subfamily C19 [EC:1.14.14.51 1.14.14.52 1.14.14.53 1.14.14.75 1.14.14.-]
    1.14.14.76 ent-isokaurene C2/C3-hydroxylase
      K16083 CYP71Z6; ent-isokaurene hydroxylase [EC:1.14.14.76]
    1.14.14.77 phenylacetonitrile alpha-monooxygenase
      K22880 CYP3201B1; phenylacetonitrile alpha-monooxygenase [EC:1.14.14.77]
    1.14.14.78 phylloquinone omega-hydroxylase
      K17726 CYP4F2_3; phylloquinone omega-hydroxylase / docosahexaenoic acid omega-hydroxylase / leukotriene-B4 20-monooxygenase [EC:1.14.14.78 1.14.14.79 1.14.14.94]
      K17729 CYP4F11; cytochrome P450 family 4 subfamily F11 [EC:1.14.14.1 1.14.14.78]
    1.14.14.79 docosahexaenoic acid omega-hydroxylase
      K07427 CYP4V; docosahexaenoic acid omega-hydroxylase [EC:1.14.14.79]
      K17726 CYP4F2_3; phylloquinone omega-hydroxylase / docosahexaenoic acid omega-hydroxylase / leukotriene-B4 20-monooxygenase [EC:1.14.14.78 1.14.14.79 1.14.14.94]
    1.14.14.80 long-chain fatty acid omega-monooxygenase
      K07422 CYP2U1; long-chain fatty acid omega-monooxygenase [EC:1.14.14.80]
      K07425 CYP4A; long-chain fatty acid omega-monooxygenase [EC:1.14.14.80]
      K15401 CYP86A1; long-chain fatty acid omega-monooxygenase [EC:1.14.14.80]
      K20495 CYP704B1; long-chain fatty acid omega-monooxygenase [EC:1.14.14.80]
      K22887 CYP52M1; long-chain fatty acid omega-monooxygenase [EC:1.14.14.80]
    1.14.14.81 flavanoid 3',5'-hydroxylase
      K13083 CYP75A; flavonoid 3',5'-hydroxylase [EC:1.14.14.81]
    1.14.14.82 flavonoid 3'-monooxygenase
      K05280 CYP75B1; flavonoid 3'-monooxygenase [EC:1.14.14.82]
    1.14.14.83 geraniol 8-hydroxylase
      K15099 CYP76B6, G10H; geraniol 8-hydroxylase [EC:1.14.14.83]
    1.14.14.84 linalool 8-monooxygenase
      K05525 linC, CYP111A; linalool 8-monooxygenase [EC:1.14.14.84]
    1.14.14.85 7-deoxyloganate 7-hydroxylase
      K23276 CYP72A224; 7-deoxyloganate 7-hydroxylase [EC:1.14.14.85]
    1.14.14.86 ent-kaurene monooxygenase
      K04122 GA3, CYP701; ent-kaurene oxidase [EC:1.14.14.86]
      K21292 CYP503; ent-kaurene oxidase [EC:1.14.14.86]
    1.14.14.87 2-hydroxyisoflavanone synthase
      K13257 CYP93C; 2-hydroxyisoflavanone synthase [EC:1.14.14.87]
    1.14.14.88 isoflavone 3'-hydroxylase
      K22932 CYP81E9; isoflavone 3'-hydroxylase [EC:1.14.14.88]
    1.14.14.89 4'-methoxyisoflavone 2'-hydroxylase
      K13260 CYP81E; isoflavone/4'-methoxyisoflavone 2'-hydroxylase [EC:1.14.14.90 1.14.14.89]
    1.14.14.90 isoflavone 2'-hydroxylase
      K13260 CYP81E; isoflavone/4'-methoxyisoflavone 2'-hydroxylase [EC:1.14.14.90 1.14.14.89]
    1.14.14.91 trans-cinnamate 4-monooxygenase
      K00487 CYP73A; trans-cinnamate 4-monooxygenase [EC:1.14.14.91]
    1.14.14.92 benzoate 4-monooxygenase
      K07824 CYP53A1; benzoate 4-monooxygenase [EC:1.14.14.92]
    1.14.14.93 3,9-dihydroxypterocarpan 6a-monooxygenase
      K13261 CYP93A1; 3,9-dihydroxypterocarpan 6a-monooxygenase [EC:1.14.14.93]
    1.14.14.94 leukotriene-B4 20-monooxygenase
      K17726 CYP4F2_3; phylloquinone omega-hydroxylase / docosahexaenoic acid omega-hydroxylase / leukotriene-B4 20-monooxygenase [EC:1.14.14.78 1.14.14.79 1.14.14.94]
    1.14.14.95 germacrene A hydroxylase
      K15800 GAO; germacrene A oxidase [EC:1.14.14.95]
    1.14.14.96 5-O-(4-coumaroyl)-D-quinate 3'-monooxygenase
      K09754 CYP98A, C3'H; 5-O-(4-coumaroyl)-D-quinate 3'-monooxygenase [EC:1.14.14.96]
    1.14.14.97 methyltetrahydroprotoberberine 14-monooxygenase
      K21692 CYP82N4; methyltetrahydroprotoberberine 14-monooxygenase [EC:1.14.14.97]
    1.14.14.98 protopine 6-monooxygenase
      K21693 CYP82N2_3; protopine 6-monooxygenase [EC:1.14.14.98]
    1.14.14.99 (S)-limonene 3-monooxygenase
      K15089 CYP71D13_15_95; (S)-limonene 3-monooxygenase [EC:1.14.14.99]
    1.14.14.100 dihydrosanguinarine 10-monooxygenase
    1.14.14.101 dihydrochelirubine 12-monooxygenase
    1.14.14.102 N-methylcoclaurine 3'-monooxygenase
      K13385 CYP80B1; N-methylcoclaurine 3'-monooxygenase [EC:1.14.14.102]
    1.14.14.103 tabersonine 16-hydroxylase
      K12696 CYP71D12; tabersonine 16-hydroxylase [EC:1.14.14.103]
    1.14.14.104 vinorine hydroxylase
      K22326 CYP5437; vinorine hydroxylase [EC:1.14.14.104]
    1.14.14.105 taxane 10beta-hydroxylase
      K12924 CYP725A1; taxane 10beta-hydroxylase [EC:1.14.14.105]
    1.14.14.106 taxane 13alpha-hydroxylase
      K12922 CYP725A2; taxane 13alpha-hydroxylase [EC:1.14.14.106]
    1.14.14.107 ent-kaurenoic acid monooxygenase
      K04123 KAO, CYP88A; ent-kaurenoic acid monooxygenase [EC:1.14.14.107]
    1.14.14.108 2,5-diketocamphane 1,2-monooxygenase
      K21731 camP; 2,5-diketocamphane 1,2-monooxygenase [EC:1.14.14.108]
    1.14.14.109 3-hydroxyindolin-2-one monooxygenase
      K13225 BX4, CYP71C1, CYP71C6; 3-hydroxyindolin-2-one monooxygenase [EC:1.14.14.109]
    1.14.14.110 2-hydroxy-1,4-benzoxazin-3-one monooxygenase
      K13226 BX5, CYP71C3, CYP71C8; 2-hydroxy-1,4-benzoxazin-3-one monooxygenase [EC:1.14.14.110]
    1.14.14.111 9beta-pimara-7,15-diene oxidase
      K16085 CYP99A2_3; 9beta-pimara-7,15-diene oxidase [EC:1.14.14.111]
    1.14.14.112 ent-cassa-12,15-diene 11-hydroxylase
      K16084 CYP76M7_8; ent-cassa-12,15-diene 11-hydroxylase / oryzalexin D synthase [EC:1.14.14.112 1.14.14.123]
    1.14.14.113 alpha-humulene 10-hydroxylase
      K21717 CYP71BA1; alpha-humulene 10-hydroxylase [EC:1.14.14.113]
    1.14.14.114 amorpha-4,11-diene 12-monooxygenase
      K21716 CYP71AV1; amorpha-4,11-diene 12-monooxygenase [EC:1.14.14.114]
    1.14.14.115 11-oxo-beta-amyrin 30-oxidase
      K17873 CYP72A; 11-oxo-beta-amyrin 30-oxidase [EC:1.14.14.115]
    1.14.14.116 averantin hydroxylase
      K17645 AVNA, CYP60A1; averantin hydroxylase [EC:1.14.14.116]
    1.14.14.117 aflatoxin B synthase
      K17651 ORDA, CYP64A; aflatoxin B synthase [EC:1.14.14.117]
    1.14.14.118 tryprostatin B 6-hydroxylase
      K17475 FTMC, CYP5076C; tryprostatin B 6-hydroxylase [EC:1.14.14.118]
    1.14.14.119 fumitremorgin C monooxygenase
      K17826 FTMG, CYP5067A; fumitremorgin C monooxygenase [EC:1.14.14.119]
    1.14.14.120 dammarenediol 12-hydroxylase
      K20545 CYP716A47, PPDS; dammarenediol 12-hydroxylase [EC:1.14.14.120]
    1.14.14.121 protopanaxadiol 6-hydroxylase
      K20546 CYP716A53; protopanaxadiol 6-hydroxylase [EC:1.14.14.121]
    1.14.14.122 oryzalexin E synthase
      K21718 CYP76M6; oryzalexin E synthase [EC:1.14.14.122]
    1.14.14.123 oryzalexin D synthase
      K16084 CYP76M7_8; ent-cassa-12,15-diene 11-hydroxylase / oryzalexin D synthase [EC:1.14.14.112 1.14.14.123]
    1.14.14.124 dihydromonacolin L hydroxylase
      K20980 LOVA, CYP68R1; dihydromonacolin L/monacolin L hydroxylase [EC:1.14.14.124 1.14.14.125]
    1.14.14.125 monacolin L hydroxylase
      K20980 LOVA, CYP68R1; dihydromonacolin L/monacolin L hydroxylase [EC:1.14.14.124 1.14.14.125]
    1.14.14.126 beta-amyrin 28-monooxygenase
      K20667 CYP716A; beta-amyrin 28-monooxygenase [EC:1.14.14.126]
    1.14.14.127 methyl farnesoate epoxidase
      K14937 CYP15A1_C1; methyl farnesoate epoxidase / farnesoate epoxidase [EC:1.14.14.127 1.14.14.128]
    1.14.14.128 farnesoate epoxidase
      K14937 CYP15A1_C1; methyl farnesoate epoxidase / farnesoate epoxidase [EC:1.14.14.127 1.14.14.128]
    1.14.14.129 long-chain acyl-CoA omega-monooxygenase
      K20544 CYP86A22; long-chain acyl-CoA omega-monooxygenase [EC:1.14.14.129]
    1.14.14.130 laurate 7-monooxygenase
      K20496 CYP703A2; laurate 7-monooxygenase [EC:1.14.14.130]
    1.14.14.131 bursehernin 5'-monooxygenase
      K21205 CYP71CU1; bursehernin 5'-monooxygenase [EC:1.14.14.131]
    1.14.14.132 (-)-4'-demethyl-deoxypodophyllotoxin 4-hydroxylase
      K21206 CYP82D61; (-)-4'-demethyl-deoxypodophyllotoxin 4-hydroxylase [EC:1.14.14.132]
    1.14.14.133 1,8-cineole 2-endo-monooxygenase
      K21120 P450cin, CYP176A1; 1,8-cineole 2-endo-monooxygenase [EC:1.14.14.133]
    1.14.14.134 beta-amyrin 24-hydroxylase
      K15814 CYP93E1; beta-amyrin 24-hydroxylase [EC:1.14.14.134]
    1.14.14.135 glyceollin synthase
    1.14.14.136 deoxysarpagine hydroxylase
    1.14.14.137 (+)-abscisic acid 8'-hydroxylase
      K09843 CYP707A; (+)-abscisic acid 8'-hydroxylase [EC:1.14.14.137]
    1.14.14.138 lithocholate 6beta-hydroxylase
    1.14.14.139 5beta-cholestane-3alpha,7alpha-diol 12alpha-hydroxylase
      K07431 CYP8B1; sterol 12-alpha-hydroxylase [EC:1.14.14.139]
    1.14.14.141 psoralen synthase
      K21714 CYP71AJ1; psoralen synthase [EC:1.14.14.141]
    1.14.14.142 8-dimethylallylnaringenin 2'-hydroxylase
    1.14.14.143 (+)-menthofuran synthase
      K15093 E1.14.14.143; (+)-menthofuran synthase [EC:1.14.14.143]
    1.14.14.144 abieta-7,13-diene hydroxylase
    1.14.14.145 abieta-7,13-dien-18-ol hydroxylase
      K14040 CYP720B, PTAO; abieta-7,13-dien-18-ol hydroxylase [EC:1.14.14.145]
    1.14.14.146 geranylgeraniol 18-hydroxylase
    1.14.14.147 22alpha-hydroxysteroid 23-monooxygenase
      K12637 CYP90C1, ROT3; 3-epi-6-deoxocathasterone 23-monooxygenase [EC:1.14.14.147]
      K12638 CYP90D1; 3-epi-6-deoxocathasterone 23-monooxygenase [EC:1.14.14.147]
    1.14.14.148 angelicin synthase
      K21715 CYP71AJ4; angelicin synthase [EC:1.14.14.148]
    1.14.14.149 5-epiaristolochene 1,3-dihydroxylase
      K15805 EAH, CYP71D20; 5-epiaristolochene 1,3-dihydroxylase [EC:1.14.14.149]
    1.14.14.150 costunolide synthase
      K20561 CYP71BL2; costunolide synthase [EC:1.14.14.150]
    1.14.14.151 premnaspirodiene oxygenase
      K15472 CYP71D55; premnaspirodiene oxygenase [EC:1.14.14.151]
    1.14.14.152 beta-amyrin 11-oxidase
      K17875 CYP88D6; beta-amyrin 11-oxidase [EC:1.14.14.152]
    1.14.14.153 indole-2-monooxygenase
      K13223 BX2, CYP71C4, CYP71C9; indole-2-monooxygenase [EC:1.14.14.153]
    1.14.14.154 sterol 14alpha-demethylase
      K05917 CYP51; sterol 14alpha-demethylase [EC:1.14.14.154 1.14.15.36]
      K26422 L808; Mimiviridae probable sterol 14alpha-demethylase [EC:1.14.14.154]
    1.14.14.155 3,6-diketocamphane 1,2-monooxygenase
      K23020 camE36; 3,6-diketocamphane 1,6-monooxygenase [EC:1.14.14.155]
    1.14.14.156 tryptophan N-monooxygenase
      K11812 CYP79B1_2; tryptophan N-monooxygenase [EC:1.14.14.156]
      K11813 CYP79B3; tryptophan N-monooxygenase [EC:1.14.14.156]
    1.14.14.157 indolin-2-one monooxygenase
      K13224 BX3, CYP71C2, CYP71C7; indolin-2-one monooxygenase [EC:1.14.14.157]
    1.14.14.158 carotenoid epsilon hydroxylase
      K09837 LUT1, CYP97C1; carotenoid epsilon hydroxylase [EC:1.14.14.158]
    1.14.14.159 dolabradiene monooxygenase
      K23134 CYP71Z16_18; dolabradiene monooxygenase / zealexin A1 synthase [EC:1.14.14.159 1.14.14.160]
    1.14.14.160 zealexin A1 synthase
      K23134 CYP71Z16_18; dolabradiene monooxygenase / zealexin A1 synthase [EC:1.14.14.159 1.14.14.160]
    1.14.14.161 nepetalactol monooxygenase
      K20618 CYP76A26; nepetalactol monooxygenase [EC:1.14.14.161]
    1.14.14.162 flavanone 2-hydroxylase
      K13406 CYP93B1; flavanone 2-hydroxylase [EC:1.14.14.162]
      K23135 CYP93G2; flavanone 2-hydroxylase [EC:1.14.14.162]
    1.14.14.163 (S)-1-hydroxy-N-methylcanadine 13-hydroxylase
      K22094 CYP82X2; (S)-1-hydroxy-N-methylcanadine 13-hydroxylase [EC:1.14.14.163]
    1.14.14.164 fraxetin 5-hydroxylase
      K23136 CYP82C4; fraxetin 5-hydroxylase [EC:1.14.14.164]
    1.14.14.165 indole-3-carbonyl nitrile 4-hydroxylase
      K23137 CYP82C2; indole-3-carbonyl nitrile 4-hydroxylase [EC:1.14.14.165]
    1.14.14.166 (S)-N-methylcanadine 1-hydroxylase
      K20621 CYP82Y1; (S)-N-methylcanadine 1-hydroxylase [EC:1.14.14.166]
    1.14.14.167 (13S,14R)-13-O-acetyl-1-hydroxy-N-methylcanadine 8-hydroxylase
      K22096 CYP82X1; (13S,14R)-13-O-acetyl-1-hydroxy-N-methylcanadine 8-hydroxylase [EC:1.14.14.167]
    1.14.14.168 germacrene A acid 8beta-hydroxylase
      K20767 CYP71BL1; germacrene A acid 8beta-hydroxylase [EC:1.14.14.168]
      K23177 CYP71BL6; germacrene A acid 8beta-hydroxylase / 8-epi-inunolide synthase [EC:1.14.14.168 1.14.14.170]
    1.14.14.169 eupatolide synthase
      K23178 CYP71DD6; eupatolide synthase [EC:1.14.14.169]
    1.14.14.170 8-epi-inunolide synthase
      K23177 CYP71BL6; germacrene A acid 8beta-hydroxylase / 8-epi-inunolide synthase [EC:1.14.14.168 1.14.14.170]
    1.14.14.171 beta-amyrin 16alpha-hydroxylase
      K20622 CYP87D16; beta-amyrin 16alpha-hydroxylase [EC:1.14.14.171]
    1.14.14.172 3,5,6-trichloropyridin-2-ol monooxygenase
      K24293 tcpA; 3,5,6-trichloropyridin-2-ol/2,4,6-trichlorophenol monooxygenase [EC:1.14.14.172 1.14.14.173]
    1.14.14.173 2,4,6-trichlorophenol monooxygenase
      K15246 tftD; chlorophenol-4-monooxygenase [EC:1.14.14.173 1.14.14.-]
      K24293 tcpA; 3,5,6-trichloropyridin-2-ol/2,4,6-trichlorophenol monooxygenase [EC:1.14.14.172 1.14.14.173]
    1.14.14.174 geranylhydroquinone 3''-hydroxylase
      K24441 CYP76B74; geranylhydroquinone 3''-hydroxylase [EC:1.14.14.174]
    1.14.14.175 ferruginol synthase
      K20513 CYP76AH1; ferruginol synthase [EC:1.14.14.175]
      K22636 CYP76AH24; ferruginol synthase / ferruginol monooxygenase [EC:1.14.14.175 1.14.14.60]
    1.14.14.176 taxadiene 5alpha-hydroxylase
      K14039 E1.14.14.176; taxadiene 5alpha-hydroxylase [EC:1.14.14.176]
    1.14.14.177 ultra-long-chain fatty acid omega-hydroxylase
      K17731 CYP4F22; ultra-long-chain fatty acid omega-hydroxylase [EC:1.14.14.177]
    1.14.14.178 steroid 22S-hydroxylase
      K09587 CYP90B, DWF4; steroid 22S-hydroxylase [EC:1.14.14.178]
      K12639 CYP724, D11; steroid 22S-hydroxylase [EC:1.14.14.178]
    1.14.14.179 brassinosteroid 6-oxygenase
      K09590 CYP85A1, BR6OX1; brassinosteroid 6-oxygenase [EC:1.14.14.179]
      K12640 CYP85A2, BR6OX2; brassinosteroid 6-oxygenase / brassinolide synthase [EC:1.14.14.179 1.14.14.180]
      K25959 CYP85A3; brassinosteroid 6-oxygenase / brassinolide synthase [EC:1.14.14.179 1.14.14.180]
    1.14.14.180 brassinolide synthase
      K12640 CYP85A2, BR6OX2; brassinosteroid 6-oxygenase / brassinolide synthase [EC:1.14.14.179 1.14.14.180]
      K25959 CYP85A3; brassinosteroid 6-oxygenase / brassinolide synthase [EC:1.14.14.179 1.14.14.180]
    1.14.14.181 sulfoquinovose monooxygenase
      K26058 smoC, squD; sulfoquinovose monooxygenase [EC:1.14.14.181]
    1.14.14.182 taxoid 7beta-hydroxylase
      K21720 T7H; taxoid 7beta-hydroxylase [EC:1.14.14.182]
    1.14.14.183 taxoid 2alpha-hydroxylase
      K25953 E1.14.14.183; taxoid 2alpha-hydroxylase [EC:1.14.14.183]
    1.14.14.184 5-dehydro-6-demethoxyfumagillol synthase
      K21295 AF510; 5-dehydro-6-demethoxyfumagillol synthase [EC:1.14.14.184]
    1.14.14.185 taxane 9alpha-hydroxylase
      K27503 CYP725A22; taxane 9alpha-hydroxylase [EC:1.14.14.185]
    1.14.14.186 tryptamine 5-hydroxylase
      K24541 CYP71P1; tryptamine 5-hydroxylase [EC:1.14.14.186]
    1.14.14.187 rhazimal synthase
      K27859 RHS; rhazimal synthase [EC:1.14.14.187]
    1.14.14.188 norfluorocurarine 18-hydroxylase
      K27782 NO; norfluorocurarine 18-hydroxylase [EC:1.14.14.188]
    1.14.14.189 strychnine 10-hydroxylase
      K27786 10H; strychnine 10-hydroxylase [EC:1.14.14.189]
    1.14.14.190 beta-colubrine 11-hydroxylase
      K27788 11H; beta-colubrine 11-hydroxylase [EC:1.14.14.190]
    1.14.14.191 taxane oxetanase 1
    1.14.14.192 taxoid 1beta-hydroxylase
    1.14.14.193 taxol side chain-2'-hydroxylase
      K28368 TB506; taxol side chain-2'-hydroxylase [EC:1.14.14.193]
    1.14.14.194 ecgonone synthase
      K25581 CYP82M3; ecgonone synthase [EC:1.14.14.194]
      K28354 CYP81AN15; ecgonone synthase [EC:1.14.14.194]
    1.14.14.195 littorine mutase
      K25584 CYP80F1; littorine mutase [EC:1.14.14.195]
    1.14.14.196 polyporic acid monooxygenase
    1.14.14.197 progesterone 11alpha-monooxygenase
      K28734 CYP68L; progesterone 11alpha-monooxygenase [EC:1.14.14.197]
      K28735 CYP509C12; progesterone 11alpha-monooxygenase [EC:1.14.14.197]
  1.14.15 With reduced iron-sulfur protein as one donor, and incorporation of one atom of oxygen into the other donor
    1.14.15.1 camphor 5-monooxygenase
      K21569 camC, CYP101A1; camphor 5-monooxygenase [EC:1.14.15.1]
    1.14.15.3 alkane 1-monooxygenase
      K00496 alkB1_2, alkM; alkane 1-monooxygenase [EC:1.14.15.3]
    1.14.15.4 steroid 11beta-monooxygenase
      K00497 CYP11B1; steroid 11beta-monooxygenase [EC:1.14.15.4]
      K07433 CYP11B2; steroid 11beta-monooxygenase / corticosterone 18-monooxygenase [EC:1.14.15.4 1.14.15.5]
    1.14.15.5 corticosterone 18-monooxygenase
      K07433 CYP11B2; steroid 11beta-monooxygenase / corticosterone 18-monooxygenase [EC:1.14.15.4 1.14.15.5]
    1.14.15.6 cholesterol monooxygenase (side-chain-cleaving)
      K00498 CYP11A; cholesterol monooxygenase (side-chain-cleaving) [EC:1.14.15.6]
    1.14.15.7 choline monooxygenase
      K00499 CMO; choline monooxygenase [EC:1.14.15.7]
    1.14.15.8 steroid 15beta-monooxygenase
      K21114 CYP106A2; steroid 15beta-monooxygenase [EC:1.14.15.8]
    1.14.15.9 spheroidene monooxygenase
      K09847 crtA; spheroidene monooxygenase [EC:1.14.15.9]
    1.14.15.10 (+)-camphor 6-endo-hydroxylase
    1.14.15.11 pentalenic acid synthase
      K17876 CYP105D; pentalenic acid synthase [EC:1.14.15.11]
    1.14.15.13 pulcherriminic acid synthase
      K17474 CYP134A, cypX; pulcherriminic acid synthase [EC:1.14.15.13]
    1.14.15.14 methyl-branched lipid omega-hydroxylase
      K20497 CYP124; methyl-branched lipid omega-hydroxylase [EC:1.14.15.14]
    1.14.15.15 cholestanetriol 26-monooxygenase
      K00488 CYP27A1; cholestanetriol 26-monooxygenase [EC:1.14.15.15]
      K22878 DAF9; cytochrome P450 daf-9 [EC:1.14.15.15]
    1.14.15.16 vitamin D3 24-hydroxylase
      K07436 CYP24A1; vitamin D3 24-hydroxylase [EC:1.14.15.16]
    1.14.15.17 pheophorbide a oxygenase
      K13071 PAO, ACD1; pheophorbide a oxygenase [EC:1.14.15.17]
    1.14.15.18 calcidiol 1-monooxygenase
      K07438 CYP27B1; calcidiol 1-monooxygenase (25-hydroxyvitamin D3 1alpha-hydroxylase) [EC:1.14.15.18]
    1.14.15.19 C-19 steroid 1alpha-hydroxylase
      K27595 CYP260A1; C-19 steroid 1alpha-hydroxylase [EC:1.14.15.19]
    1.14.15.20 heme oxygenase (biliverdin-producing, ferredoxin)
      K21480 HO, pbsA1, hmuO; heme oxygenase (biliverdin-producing, ferredoxin) [EC:1.14.15.20]
    1.14.15.21 zeaxanthin epoxidase
      K09838 ZEP, ABA1; zeaxanthin epoxidase [EC:1.14.15.21]
    1.14.15.22 vitamin D 1,25-hydroxylase
      K21146 CYP105A1; vitamin D 1,25-hydroxylase [EC:1.14.15.22]
    1.14.15.23 chloroacetanilide N-alkylformylase
      K22325 cndA; chloroacetanilide N-alkylformylase [EC:1.14.15.23]
    1.14.15.24 beta-carotene 3-hydroxylase
      K15746 crtZ; beta-carotene 3-hydroxylase [EC:1.14.15.24]
      K22492 CYP175A; beta-carotene 3-hydroxylase [EC:1.14.15.24]
      K23037 CRTS, ASY; beta-carotene 4-ketolase/3-hydroxylase [EC:1.14.99.63 1.14.15.24 1.14.99.-]
    1.14.15.25 p-cymene methyl-monooxygenase
      K10616 cymAa; p-cymene methyl-monooxygenase [EC:1.14.15.25]
    1.14.15.26 toluene methyl-monooxygenase
      K15757 xylM; toluene methyl-monooxygenase [EC:1.14.15.26]
    1.14.15.27 beta-dihydromenaquinone-9 omega-hydroxylase
      K21199 CYP128; beta-dihydromenaquinone-9 omega-hydroxylase [EC:1.14.15.27]
    1.14.15.28 cholest-4-en-3-one 26-monooxygenase [(25R)-3-oxocholest-4-en-26-oate forming]
      K16046 CYP142; cholest-4-en-3-one 26-monooxygenase [EC:1.14.15.28]
    1.14.15.29 cholest-4-en-3-one 26-monooxygenase [(25S)-3-oxocholest-4-en-26-oate forming]
      K15981 CYP125A; cholest-4-en-3-one 26-monooxygenase [EC:1.14.15.29]
    1.14.15.30 3-ketosteroid 9alpha-monooxygenase
      K15982 kshA; 3-ketosteroid 9alpha-monooxygenase subunit A [EC:1.14.15.30]
      K15983 kshB; 3-ketosteroid 9alpha-monooxygenase subunit B [EC:1.14.15.30]
    1.14.15.31 2-hydroxy-5-methyl-1-naphthoate 7-hydroxylase
      K20420 ncsB3; 2-hydroxy-5-methyl-1-naphthoate 7-hydroxylase [EC:1.14.15.31]
    1.14.15.32 pentalenene oxygenase
      K15907 ptlI, CYP183A; pentalenene oxygenase [EC:1.14.15.32]
    1.14.15.33 pikromycin synthase
      K16006 pikC, CYP107L; pikromycin synthase [EC:1.14.15.33]
    1.14.15.34 20-oxo-5-O-mycaminosyltylactone 23-monooxygenase
      K15991 tylHI, CYP105L1; 20-oxo-5-O-mycaminosyltylactone 23-monooxygenase [EC:1.14.15.34]
    1.14.15.35 6-deoxyerythronolide B hydroxylase
      K14366 eryF, CYP107A; 6-deoxyerythronolide B hydroxylase [EC:1.14.15.35]
    1.14.15.36 sterol 14alpha-demethylase (ferredoxin)
      K05917 CYP51; sterol 14alpha-demethylase [EC:1.14.14.154 1.14.15.36]
    1.14.15.37 luteothin monooxygenase
      K23364 aurH; luteothin monooxygenase [EC:1.14.15.37]
    1.14.15.38 N,N-dimethyl phenylurea N-demethylase
      K24702 pdmA; N,N-dimethyl phenylurea N-demethylase alpha subunit [EC:1.14.15.38]
      K24703 pdmB; N,N-dimethyl phenylurea N-demethylase beta subunit [EC:1.14.15.38]
    1.14.15.39 epi-isozizaene 5-monooxygenase
      K12645 CYP170A; epi-isozizaene 5-monooxygenase / beta-farnesene synthase [EC:1.14.15.39 4.2.3.47]
    1.14.15.40 cyclohexane-1-carboxylate 4-trans-hydroxylase
      K27672 chcAa; cyclohexane-1-carboxylate 4-trans-hydroxylase [EC:1.14.15.40]
    1.14.15.41 L-tryptophan 4-nitrase
      K28016 txtE; L-tryptophan 4-nitrase [EC:1.14.15.41]
    1.14.15.42 L-tyrosine 3-nitrase
      K28017 rufO; L-tyrosine 3-nitrase [EC:1.14.15.42]
    1.14.15.43 nocardicin C N-oxygenase
      K19106 nocL; nocardicin C N-oxygenase [EC:1.14.15.43]
    1.14.15.44 3-dehydro-2,22-dideoxyecdysone 22-hydroxylase
      K10721 DIB, CYP302A1; 3-dehydro-2,22-dideoxyecdysone 22-hydroxylase [EC:1.14.15.44]
    1.14.15.45 4-hydroxy-3-polyprenylbenzoate 5-hydroxylase
      K06126 COQ6; 4-hydroxy-3-polyprenylbenzoate 5-hydroxylase / 2-methoxy-6-polyprenylphenol 4-hydroxylase [EC:1.14.15.45 1.14.15.46]
    1.14.15.46 2-methoxy-6-polyprenylphenol 4-hydroxylase
      K06126 COQ6; 4-hydroxy-3-polyprenylbenzoate 5-hydroxylase / 2-methoxy-6-polyprenylphenol 4-hydroxylase [EC:1.14.15.45 1.14.15.46]
  1.14.16 With reduced pteridine as one donor, and incorporation of one atom of oxygen into the other donor
    1.14.16.1 phenylalanine 4-monooxygenase
      K00500 phhA, PAH; phenylalanine-4-hydroxylase [EC:1.14.16.1]
    1.14.16.2 tyrosine 3-monooxygenase
      K00501 TH; tyrosine 3-monooxygenase [EC:1.14.16.2]
    1.14.16.4 tryptophan 5-monooxygenase
      K00502 TPH1_2; tryptophan 5-monooxygenase [EC:1.14.16.4]
    1.14.16.5 alkylglycerol monooxygenase
      K15537 AGMO; alkylglycerol monooxygenase [EC:1.14.16.5]
    1.14.16.6 mandelate 4-monooxygenase
    1.14.16.7 phenylalanine 3-monooxygenase
      K03393 pacX; phenylalanine 3-monooxygenase [EC:1.14.16.7]
  1.14.17 With reduced ascorbate as one donor, and incorporation of one atom of oxygen into the other donor
    1.14.17.1 dopamine beta-monooxygenase
      K00503 DBH; dopamine beta-monooxygenase [EC:1.14.17.1]
    1.14.17.3 peptidylglycine monooxygenase
      K00504 PHM; peptidylglycine monooxygenase [EC:1.14.17.3]
      K24006 PAM; peptidylglycine monooxygenase / peptidylamidoglycolate lyase [EC:1.14.17.3 4.3.2.5]
    1.14.17.4 aminocyclopropanecarboxylate oxidase
      K05933 E1.14.17.4; aminocyclopropanecarboxylate oxidase [EC:1.14.17.4]
  1.14.18 With another compound as one donor, and incorporation of one atom of oxygen into the other donor
    1.14.18.1 tyrosinase
      K00505 TYR; tyrosinase [EC:1.14.18.1]
    1.14.18.2 CMP-N-acetylneuraminate monooxygenase
      K08080 CMAH; CMP-N-acetylneuraminate monooxygenase [EC:1.14.18.2]
    1.14.18.3 methane monooxygenase (particulate)
      K10944 pmoA; methane monooxygenase subunit A [EC:1.14.18.3]
    1.14.18.4 phosphatidylcholine 12-monooxygenase
      K21704 FAH12; phosphatidylcholine 12-monooxygenase [EC:1.14.18.4]
    1.14.18.5 sphingolipid C4-monooxygenase
      K04712 DEGS; sphingolipid 4-desaturase/C4-monooxygenase [EC:1.14.19.17 1.14.18.5]
      K04713 SUR2; sphinganine C4-monooxygenase [EC:1.14.18.5]
    1.14.18.6 4-hydroxysphinganine ceramide fatty acyl 2-hydroxylase
      K19703 FA2H, SCS7; 4-hydroxysphinganine ceramide fatty acyl 2-hydroxylase [EC:1.14.18.6]
    1.14.18.7 dihydroceramide fatty acyl 2-hydroxylase
      K19706 FAH; dihydroceramide fatty acyl 2-hydroxylase [EC:1.14.18.7]
    1.14.18.9 4alpha-methylsterol monooxygenase
      K07750 MESO1, ERG25; methylsterol monooxygenase [EC:1.14.18.9]
    1.14.18.10 plant 4,4-dimethylsterol C-4alpha-methyl-monooxygenase
      K14423 SMO1; plant 4,4-dimethylsterol C-4alpha-methyl-monooxygenase [EC:1.14.18.10]
    1.14.18.11 plant 4alpha-monomethylsterol monooxygenase
      K14424 SMO2; plant 4alpha-monomethylsterol monooxygenase [EC:1.14.18.11]
    1.14.18.12 2-hydroxy fatty acid dioxygenase
      K24121 MPO1; 2-hydroxy fatty acid dioxygenase [EC:1.14.18.12]
    1.14.18.13 ortho-methoxyphenolase
      K28378 PPO7; ortho-methoxyphenolase [EC:1.14.18.13]
  1.14.19 With oxidation of a pair of donors resulting in the reduction of O2 to two molecules of water
    1.14.19.1 stearoyl-CoA 9-desaturase
      K00507 SCD, desC; stearoyl-CoA desaturase (Delta-9 desaturase) [EC:1.14.19.1]
    1.14.19.2 stearoyl-[acyl-carrier-protein] 9-desaturase
      K03921 FAB2, SSI2, desA1; acyl-[acyl-carrier protein] desaturase [EC:1.14.19.2 1.14.19.11 1.14.19.26]
      K03922 desA2; acyl-[acyl-carrier protein] desaturase [EC:1.14.19.2 1.14.19.-]
    1.14.19.3 acyl-CoA 6-desaturase
      K10226 FADS2; acyl-CoA 6-desaturase (Delta-6 desaturase) [EC:1.14.19.3]
    1.14.19.4 acyl-lipid (11-3)-desaturase
      K21732 SLD; acyl-lipid (11-3)-desaturase [EC:1.14.19.4]
    1.14.19.5 acyl-CoA 11-(Z)-desaturase
      K18247 DESN; Delta11-fatty-acid desaturase [EC:1.14.19.5]
    1.14.19.6 acyl-CoA (9+3)-desaturase
      K10256 FAD2; omega-6 fatty acid desaturase / acyl-lipid omega-6 desaturase (Delta-12 desaturase) [EC:1.14.19.6 1.14.19.22]
      K22993 K22993; bifunctional Delta-12/omega-3 fatty acid desaturase [EC:1.14.19.6 1.14.19.-]
    1.14.19.8 pentalenolactone synthase
      K17476 penM, pntM, CYP161C; pentalenolactone synthase [EC:1.14.19.8]
    1.14.19.9 tryptophan 7-halogenase
      K14266 prnA, rebH, ktzQ; tryptophan 7-halogenase [EC:1.14.19.9]
    1.14.19.10 icosanoyl-CoA 5-desaturase
      K21705 E1.14.19.10; icosanoyl-CoA 5-desaturase [EC:1.14.19.10]
    1.14.19.11 acyl-[acyl-carrier-protein] 4-desaturase
      K03921 FAB2, SSI2, desA1; acyl-[acyl-carrier protein] desaturase [EC:1.14.19.2 1.14.19.11 1.14.19.26]
    1.14.19.12 acyl-lipid omega-(9-4) desaturase
      K21706 DES; acyl-lipid omega-(9-4) desaturase [EC:1.14.19.12]
    1.14.19.13 acyl-CoA 15-desaturase
      K21707 DES3; acyl-CoA 15-desaturase [EC:1.14.19.13]
    1.14.19.14 linoleoyl-lipid Delta9 conjugase
      K21708 FADX; linoleoyl-lipid Delta9 conjugase [EC:1.14.19.14]
    1.14.19.15 (11Z)-hexadec-11-enoyl-CoA conjugase
      K21709 DESAT1; (11Z)-hexadec-11-enoyl-CoA conjugase [EC:1.14.19.15]
    1.14.19.16 linoleoyl-lipid Delta12 conjugase (11E,13Z-forming)
      K21710 FAC; linoleoyl-lipid Delta12 conjugase (11E,13Z-forming) [EC:1.14.19.16]
    1.14.19.17 sphingolipid 4-desaturase
      K04712 DEGS; sphingolipid 4-desaturase/C4-monooxygenase [EC:1.14.19.17 1.14.18.5]
    1.14.19.18 sphingolipid 8-(E)-desaturase
      K13076 SLD; sphingolipid 8-(E)-desaturase [EC:1.14.19.18]
    1.14.19.19 sphingolipid 10-desaturase
      K21733 DESA; sphingolipid 10-desaturase [EC:1.14.19.19]
    1.14.19.20 Delta7-sterol 5(6)-desaturase
      K00227 SC5DL, ERG3; Delta7-sterol 5-desaturase [EC:1.14.19.20]
    1.14.19.21 cholesterol 7-desaturase
      K14938 NVD, DAF36; cholesterol 7-desaturase [EC:1.14.19.21]
    1.14.19.22 acyl-lipid omega-6 desaturase (cytochrome b5)
      K10256 FAD2; omega-6 fatty acid desaturase / acyl-lipid omega-6 desaturase (Delta-12 desaturase) [EC:1.14.19.6 1.14.19.22]
    1.14.19.23 acyl-lipid (n+3)-(Z)-desaturase (ferredoxin)
      K10255 FAD6, desA; acyl-lipid omega-6 desaturase (Delta-12 desaturase) [EC:1.14.19.23 1.14.19.45]
    1.14.19.24 acyl-CoA 11-(E)-desaturase
    1.14.19.25 acyl-lipid omega-3 desaturase (cytochrome b5)
      K10257 FAD3, FAD7, FAD8, desB; acyl-lipid omega-3 desaturase [EC:1.14.19.25 1.14.19.35 1.14.19.36]
    1.14.19.26 acyl-[acyl-carrier-protein] 6-desaturase
      K03921 FAB2, SSI2, desA1; acyl-[acyl-carrier protein] desaturase [EC:1.14.19.2 1.14.19.11 1.14.19.26]
    1.14.19.27 sn-2 palmitoyl-lipid 9-desaturase
      K23036 desC2; sn-2 palmitoyl-lipid 9-desaturase [EC:1.14.19.27]
